MNXR138815: R total flux 3 position

Reaction: R group 2 Coenzyme A homo sapiens (MNXM2278) + R group 1 Coenzyme A homo sapiens (MNXM5286) = 2 Rtotalcoa c (MNXM4801)
Not balanced or not checked.
Compounds:
- R group 2 Coenzyme A homo sapiens (MNXM2278; biggM:R2coa_hs), C22H31N7O17P3S*, charge -4, SMILES [*]C(=O)SCCNC(=O)CCNC(=O)[C@H](O)C(C)(C)COP(=O)([O-])OP(=O)([O-])OC[C@H]1O[C@@H](N2C=NC3=C2N=CN=C3N)[C@H](O)[C@@H]1OP(=O)([O-])[O-]
- R group 1 Coenzyme A homo sapiens (MNXM5286; biggM:R1coa_hs), C22H31N7O17P3S*, charge -4, SMILES [*]C(=O)SCCNC(=O)CCNC(=O)[C@H](O)C(C)(C)COP(=O)([O-])OP(=O)([O-])OC[C@H]1O[C@@H](N2C=NC3=C2N=CN=C3N)[C@H](O)[C@@H]1OP(=O)([O-])[O-]
- Rtotalcoa c (MNXM4801; biggM:Rtotalcoa), C22H31N7O17P3S*, charge -4, SMILES [*]C(=O)SCCNC(=O)CCNC(=O)[C@H](O)C(C)(C)COP(=O)([O-])OP(=O)([O-])OC[C@H]1O[C@@H](N2C=NC3=C2N=CN=C3N)[C@H](O)[C@@H]1OP(=O)([O-])[O-]

The same reaction in each source database:
- BiGG RTOT_3 (R total flux 3 position): 2 Rtotal3coa c = R group 1 Coenzyme A homo sapiens + R group 2 Coenzyme A homo sapiens
